Thermodynamics of the reactions of 2-oxo-3-deoxy-D-gluconate aldolase (EC 4.1.2.a), NIST TECRDB

2-oxo-3-deoxy-D-gluconate(aq) = pyruvate(aq) + D-glyceraldehyde(aq)
  99ELS Method: spectrophotometry and enzymatic assay.
  - K' 0.00088, T 313.15 K, pH 8, rating C